Reaction class: C1b-C2a:S4a-*:C1b-C2b; C1b-C2b:*-*:C1b+C1b-C1b+C2a
KEGG reaction class RC03621 (atom-type changes at the reaction centre, the different atoms and the matched atoms)

Substrate-product pairs
Glucoiberin / Sinigrin
Gluconapin / Glucoraphanin

Reactions
Glucoiberin <=> Sinigrin (R13774)
Glucoraphanin <=> Gluconapin (R13776)

Pathways
Glucosinolate metabolism (rn00966)

Orthologs
2-oxoglutarate-dependent dioxygenase [EC:1.14.11.-] (K29295)
